Methoxetamine
KEGG compound C22711
Also called: 2-Ethylamino-2-(3-methoxyphenyl)cyclohexanone

Properties
Formula: C15H21NO2
Exact mass: 247.1572
Mol weight: 247.3327

Classification
Narcotics and psychotropics in Japan [br08308.html] > Narcotics by Cabinet Order Article 1 (157 substances)

Cross-references
CAS: 1239943-76-0
